Kinetic measurements of one enzymatic reaction
Homo sapiens: enzyme, SLC22A2 (O15244). Source: Identification of the endogenous key substrates of the human organic cation transporter OCT2 and their implication in function of dopaminergic neurons (PMID 17460754).
  - forward direction; tissue kidney
Homo sapiens: enzyme, SLC22A1 (O15245). Source: Identification of the endogenous key substrates of the human organic cation transporter OCT2 and their implication in function of dopaminergic neurons (PMID 17460754).
  - forward direction; tissue liver
Homo sapiens: enzyme, SLC22A3 (O75751). Source: Identification of the endogenous key substrates of the human organic cation transporter OCT2 and their implication in function of dopaminergic neurons (PMID 17460754).
  - forward direction; tissue placenta

Reaction: Histidylproline diketopiperazine <-> Histidylproline diketopiperazine (SABIO-RK)